Organism: Cytophaga hutchinsonii (strain ATCC 33406 / DSM 1761 / CIP 103989 / NBRC 15051 / NCIMB 9469 / D465)

Member: 3-deoxy-manno-octulosonate cytidylyltransferase, gene kdsB (CHU_2845), UniProt Q11R71, EC 2.7.7.38
  3-deoxy-alpha-D-manno-oct-2-ulosonate + CTP = CMP-3-deoxy-beta-D-manno-octulosonate + diphosphate [RHEA:23448]
  Location: Cytoplasm
  Function: Activates KDO (a required 8-carbon sugar) for incorporation into bacterial lipopolysaccharide in Gram-negative bacteria.
  Evidence for the pathway: by sequence model

Pathway: lipopolysaccharide biosynthesis (bacterial outer membrane biogenesis) in Cytophaga hutchinsonii (strain ATCC 33406 / DSM 1761 / CIP 103989 / NBRC 15051 / NCIMB 9469 / D465).
